# archaeal flagellin FlaA
KEGG ortholog K07324
Symbol: flaA
